Retinoid-binding-proteins (cpd28096) in ModelSEED biochemistry

Synonyms: a retinoid-binding protein

MetaCyc Retinoid-binding-proteins

Formed in:
- 11-cis-3-hydroxyretinal-RBPs + Aporhodopsins <=> Retinoid-binding-proteins + Rhodopsins (rxn23618)
- 11-cis-3-hydroxyretinal-RBPs + Apo-Rhodopsin-Rh1 <=> H2O + H+ + Retinoid-binding-proteins + Rhodopsin-Rh1 (rxn42276)
Consumed in:
- (3R)-11-cis-3-hydroxyretinal + Retinoid-binding-proteins <=> H2O + 3R-11-cis-3-hydroxyretinal-RBPs (rxn23614)
- (3R)-all-trans-3-hydroxyretinal + Retinoid-binding-proteins <=> H2O + 3R-All-trans-3-hydroxyretinal-RBPs (rxn23615)
- Metarhodopsins-II + Retinoid-binding-proteins <=> All-trans-3-hydroxyretinal-RBPs + Apo-Rhodopsin-Rh1 (rxn23622)
- (3R)-all-trans-3-hydroxyretinal + Retinoid-binding-proteins <=> 3R-All-trans-3-hydroxyretinal-RBPs (rxn40512)
- H2O + H+ + Metarhodopsin-Rh1 + Retinoid-binding-proteins <=> All-trans-3-hydroxyretinal-RBPs + Apo-Rhodopsin-Rh1 (rxn46734)
- (3R)-11-cis-3-hydroxyretinal + Retinoid-binding-proteins <=> 3R-11-cis-3-hydroxyretinal-RBPs (rxn47579)